Relations of Homo sapiens CYP4F2 in HumanCyc, through Pathway Commons
Pathway Commons derived these pairs by rule from the database's reactions. Any PMIDs belong to those reactions, and may not test the pair.

CYP4F2 catalyses a step that follows the step catalysed by FAAH [PMID 9122178, 9822713, 10660572]; FAAH2 [PMID 10660572, 17015445].